A glycan

## Properties
- Mass: 809.7 (Ino-P)
- Composition: (Gal)1 (Galf)1 (GlcN)1 (Man)2 (Ino-P)1

Name of this glycan: (Gal)1 (Galf)1 (GlcN)1 (Man)2 (Ino-P)1
KEGG glycan G10996
